Caption: Schematic biosynthetic pathway of the antimalarial compound FR900098 in S. ruberllomurinus and S. roseosporus. The pyridoxal phosphate-dependent decarboxylase/aminotransferase reaction is performed by FrbH, an enzyme that is modified by acetylation at three different lysine residues. The reaction activates 2-amino-4-phosphonobutyrate with CTP and decarboxylate this compound forming 5′-CMP-3-aminopropylphosphonate. All the subsequent intermediates appear to be activated with CMP that is released at the final step of the pathway to give FR900098 (see text for details).
Paper: Modulation of Gene Expression in Actinobacteria by Translational Modification of Transcriptional Factors and Secondary Metabolite Biosynthetic Enzymes. Juan F. Martín, et al. Front Microbiol. 2021;12:630694. PMC8007912, F2
Pathway figure: Schematic biosynthetic pathway of the antimalarial compound FR900098 in S
